The single-cell RNAseq analysis workflow
Machine Learning helps Identify New Drug Mechanisms in Triple-Negative Breast Cancer. Arjun P. Athreya, et al. IEEE Trans Nanobioscience. 2018 Jul;17(3):251-259. PMC6148350, F1

The single-cell RNAseq analysis workflow. It starts with sequencing of cancer cells and goes to the use of unsupervised learning methods, combined with pathway analysis, to generate a list of a few genes. Those genes become candidates for informing the design of focused laboratory experiments for learning novel biology of drug action.
